Caption: On monocytes, the gH/gL/UL128-131 and gH/gL/(gO) complexes engage both β1 and β3 integrins, however, only the pentameric complex triggers integrin-mediated signaling. In the case of the gH/gL/UL128-131 complex, the gH protein interacts with β1 integrins, and the UL128-131 complex engages both β1 and β3 integrins, suggesting that the UL128-131 complex allows for cooperative regulation of receptor-mediated signaling pathway(s) initiated through the activation of separate integrin heterodimers to create the appropriate type/level of receptor-mediated signaling beneficial to the virus. This signal transduction process is consequently responsible for the functional activation/phosphorylation of paxillin (lightning bolts), which governs the rearrangement of the actin cytoskeleton ultimately leading to efficient internalization of HCMV into monocytes via an endocytosis-like pathway (black arrows). On fibroblasts, the gH/gL/(gO) complex(es) triggers integrin/Src-mediated signaling, however, paxillin-dependent actin rearrangement is not important for HCMV internalization, suggesting an involvement of contrasting molecular pathways in HCMV-infected fibroblasts (dotted arrows) vs. those seen in monocytes, leading to different modes of HCMV entry into fibroblasts vs. monocytes.
Paper: The HCMV gH/gL/UL128-131 Complex Triggers the Specific Cellular Activation Required for Efficient Viral Internalization into Target Monocytes. Maciej T. Nogalski, et al. PLoS Pathog. 2013 Jul;9(7):e1003463. PMC3708883, F6
Pathway figure: HCMV gH/gL/UL128-131 Complex Triggers the Specific Cellular Activation Required for Efficient Viral Internalization into Target Monocytes
